MBP1 (SGD:S000002214)
GO-CAM causal activity model. Organism: Saccharomyces cerevisiae S288C.

Annotated activities:
- MBP1 has DNA-binding transcription activator activity, RNA polymerase II-specific [mutant phenotype: PMID 8372350]
- MBP1 acts in positive regulation of transcription by RNA polymerase II (part of G1/S transition of mitotic cell cycle) [mutant phenotype: PMID 8372350]
- MBP1 has sequence-specific DNA binding [high throughput direct assay: PMID 19158363]
Other statements:
- MBP1 (located in nucleus) [high throughput direct assay: PMID 11914276]
- MBP1 (part of MBF transcription complex) [direct assay: PMID 8372350]